# serine/threonine-protein kinase Nek6
KEGG ortholog K20875
Symbol: NEK6
EC: 2.7.11.34

Functional classification
KEGG Orthology (KO) > Brite Hierarchies > Protein families: metabolism > Protein kinases
KEGG Orthology (KO) > Brite Hierarchies > Protein families: genetic information processing > Chromosome and associated proteins
Enzymes > 2. Transferases > 2.7  Transferring phosphorus-containing groups > 2.7.11  Protein-serine/threonine kinases > 2.7.11.34  NEK6-subfamily protein kinase
Protein kinases > Serine/threonine kinases: Other > NEK family
Chromosome and associated proteins > Eukaryotic type > Centrosome formation proteins > Spindle formation proteins

Genes in model organisms
Homo sapiens (human): NEK6
Mus musculus (house mouse): Nek6
Rattus norvegicus (rat): Nek6
Danio rerio (zebrafish): nek6

Cross-references
TC: 1.I.1.1

References
Hashimoto Y et al. Identification and characterization of Nek6 protein kinase, a potential human homolog of NIMA histone H3 kinase. Biochem Biophys Res Commun 293:753-8 (2002) doi:10.1016/S0006-291X(02)00297-8
